TBCB (Homo sapiens): relations recorded in Comparative Toxicogenomics Database
Pathway Commons computed the links between genes from records about chemicals. Many just mean that two genes share a chemical or a treatment in the cited papers.

TBCB has its expression controlled by FGF2 [PMID 37664457]; PPARA [PMID 19710929].
TBCB has its state changed by AQP7 [PMID 11972053, 32406909]; AQP9 [PMID 11972053, 19341753, 32406909]; AS3MT [PMID 28537708, 32406909]; CTSL [PMID 23968587, 32406909]; GSTO1 [PMID 16930657, 32406909]; OGA; PNP [PMID 12928150, 19248796, 32406909]; SLCO1B1 [PMID 16479312, 32406909].
TBCB is affected by 4,4'-sulfonyldiphenol [PMID 34186270]; Bisphenol B [PMID 34186270]; Cuprizon [PMID 34122009]; Selenium [PMID 19244175]; Vitamin E [PMID 19244175]; all-trans-retinoic acid [PMID 33167477]; arsenite(3-) [PMID 32406909]; benzatropine [PMID 34122009]; benzo[a]pyrene [PMID 27901495]; caffeine [PMID 35688186]; cannabidiol [PMID 34122009]; clozapine [PMID 34122009]; cyclosporin A [PMID 22147139]; diuron [PMID 35967413]; enzyme inhibitor [PMID 23301498]; gallic acid [PMID 34408198]; gold molecular entity [PMID 34973136]; ivermectin [PMID 32959892]; microcystin RR [PMID 19111056]; pirinixic acid [PMID 19710929]; sulforaphane [PMID 31838189]; valproic acid [PMID 29154799].
TBCB is in a complex with G3BP1.